MNXR170537: reaction in the MetaNetX namespace

Reaction: a 1,2-diacyl-sn-glycerol + an inositol-1-phosphoceramide = an N-acyl-sphingoid base + a 1,2-diacyl-sn-glycero-3-phospho-(1D-myo-inositol)
Mass and charge balanced.
Compounds:
- a 1,2-diacyl-sn-glycerol (MNXM1108364; chebi:17815), C5H6O5*2, charge 0, SMILES [*]C(=O)OC[C@H](CO)OC([*])=O
- an inositol-1-phosphoceramide (MNXM729777; chebi:64916), C10H17NO11P*2, charge -1, SMILES [*]C(=O)N[C@@H](COP(=O)([O-])O[C@@H]1[C@H](O)[C@H](O)[C@@H](O)[C@H](O)[C@H]1O)[C@@H]([*])O
- an N-acyl-sphingoid base (MNXM1364139; chebi:83273), C4H7NO3*2, charge 0, SMILES [*]C(=O)N[C@@H](CO)[C@@H]([*])O
- a 1,2-diacyl-sn-glycero-3-phospho-(1D-myo-inositol) (MNXM1364165; chebi:57880), C11H16O13P*2, charge -1, SMILES [*]C(=O)OC[C@H](COP(=O)([O-])O[C@@H]1[C@H](O)[C@H](O)[C@@H](O)[C@H](O)[C@H]1O)OC([*])=O

The same reaction in each source database:
- Rhea 55588: an N-acyl-sphingoid base + a 1,2-diacyl-sn-glycero-3-phospho-(1D-myo-inositol) = an inositol-1-phosphoceramide + a 1,2-diacyl-sn-glycerol
